Caption: Metabolic pathway of circadian rhythm plant in C. oliveri. The color boxes represent substances assigned at least one unigene in C. oliveri; the boxes are divided into four colors, representing the genes expression in the root, stem, leaf, and male cone in turn.
Paper: Full-Length Transcriptome Analysis of Four Different Tissues of Cephalotaxus oliveri. Ziqing He, et al. Int J Mol Sci. 2021 Jan;22(2):787. PMC7830723, F10
Pathway figure: Metabolic pathway of circadian rhythm plant in C
